C2c-C2y:X+*-*+O7x:C2c+C2c-C2c+C2y; O6a-O7x:*-C2y:C6a-C7x
KEGG reaction class RC02448 (atom-type changes at the reaction centre, the different atoms and the matched atoms)

## Substrate-product pairs
- Tetrachloro-cis,cis-muconate / 2,3,5-Trichlorodienelactone

## Reactions
- Tetrachloro-cis,cis-muconate <=> 2,3,5-Trichlorodienelactone + Hydrochloric acid (R09135)

## Pathways
- Chlorocyclohexane and chlorobenzene degradation (rn00361)
- Microbial metabolism in diverse environments (rn01120)

## Orthologs
- chloromuconate cycloisomerase [EC:5.5.1.7] (K01860)
